Signal transduction pathway mediating the suppression of sIAHP by PACAP in CA1 pyramidal neurons
Pituitary adenylate cyclase-activating polypeptide (PACAP) inhibits the slow afterhyperpolarizing current sIAHP in CA1 pyramidal neurons by activating multiple signaling pathways. Ruth DT Taylor, et al. Hippocampus. 2014 Jan;24(1):32-43. PMC3920641, F8

Signal transduction pathway mediating the suppression of sIAHP by PACAP in CA1 pyramidal neurons. Schematic drawing illustrating the signal transduction pathway mediating the effect of PACAP on the sIAHP in CA1 pyramidal neurons. Pathway components supported by the results obtained in our study are depicted in black; other potential contributors, whose role was discounted by the results of our experiments, are shown in grey. AC, adenylyl cyclase; Gs, G-alpha-s heterotrimeric G-protein; Gq, G-alpha-q heterotrimeric G-protein; PLC, phospholipase C; DAG, diacylglycerol; IP3, inositol 1,4,5 trisphosphate; MKK, mitogen-activated protein kinase kinase.

Candidate Mus musculus genes, from OCR of the figure and alias matching: gs, Gs, ac
